Pathway figure: The class I MHC antigen processing pathway acting as an internal surveillance mechanism to detect any abnormal or foreign protein synthesized in the cell
Paper: Progress on new vaccine strategies for the immunotherapy and prevention of cancer. Jay A. Berzofsky, et al. J Clin Invest. 2004 Jun 1;113(11):1515-1525. PMC419494, F1
Text mining of the figure suggests these Homo sapiens genes: TAP1, TAP2, ABCB9

Caption: The class I MHC antigen processing pathway acting as an internal surveillance mechanism to detect any abnormal or foreign protein synthesized in the cell. Tumor antigens encoded in the endogenous DNA of the tumor cell, or encoded in a DNA plasmid or viral vector vaccine taken up by an APC, are synthesized and cleaved by the 26S proteasome into fragments that are transported by TAP, the transporter associated with antigen processing, into the endoplasmic reticulum, where they are loaded onto newly synthesized class I MHC molecules that transport them to the cell surface for recognition by the T cell receptor.
